EC 2.7.11.24: mitogen-activated protein kinase (BRENDA) (part 14 of 24)

IC50 (continued):
- 0.02 mM for 5-bromo-N-[3-chloro-2-[4-(trifluoroacetyl)piperazin-1-yl]phenyl]furan-2-carboxamide (larger than 0.020); Homo sapiens [Shin 2009]
- 0.02 mM for N-[2-(1,4-dioxa-8-azaspiro[4.5]dec-8-yl)-3-methylphenyl]-5-(phenylamino)furan-2-carboxamide (larger than 0.020); Homo sapiens [Shin 2009]
- 0.02 mM for N-[3-chloro-2-(4-prop-2-en-1-ylpiperazin-1-yl)phenyl]-5-cyanopyridine-2-carboxamide (larger than 0.020); Homo sapiens [Shin 2009]
- 0.02 mM for N-[3-chloro-2-(4-prop-2-en-1-ylpiperazin-1-yl)phenyl]pyrimidine-2-carboxamide (larger than 0.020); Homo sapiens [Shin 2009]
- 0.02 mM for SR3576 (larger than 0.020); Mammalia [Kamenecka 2009]
- 0.02 mM for SR3582 (larger than 0.020); Mammalia [Kamenecka 2009]
- 0.02 mM for SR4018 (larger than 0.020); Mammalia [Kamenecka 2009]
- 0.02 mM for SR4276 (larger than 0.020); Mammalia [Kamenecka 2009]
- 0.02 mM for SR4326 (larger than 0.020); Mammalia [Kamenecka 2009]
- 0.02 mM for SR4642 (larger than 0.020); Mammalia [Kamenecka 2009]
- 0.02 mM for SR4643 (larger than 0.020); Mammalia [Kamenecka 2009]
- 0.02 mM for tert-butyl 4-(2-[[(5-bromofuran-2-yl)carbonyl]amino]-6-chlorophenyl)piperazine-1-carboxylate (larger than 0.020); Homo sapiens [Shin 2009]
- 0.0202 mM for 2-[(5-nitro-1,3-thiazol-2-yl)sulfanyl]-5-(trifluoromethyl)-1H-benzimidazole; Homo sapiens [De 2009a]
- 0.023 mM for 5,6-dichloro-2-[(5-nitro-1,3-thiazol-2-yl)sulfanyl]-1H-benzimidazole; Homo sapiens [De 2009a]
- 0.027 mM for 5-chloro-2-[(5-nitro-1,3-thiazol-2-yl)sulfanyl]-1,3-benzoxazole; Homo sapiens [De 2009a]
- 0.027 mM for 8-[(5-nitro-1,3-thiazol-2-yl)sulfanyl]-9H-purin-6-amine; Homo sapiens [De 2009a]
- 0.045 mM for MKK4 mutant L44I (pH 7.5, 30°C, JNK2, wild-type MKK4, substrate c-Jun); Homo sapiens [Bardwell 2015]
- 0.05 mM for 1-methyl-2-[(5-nitro-1,3-thiazol-2-yl)sulfanyl]-1H-benzimidazole (larger than 0.050); Homo sapiens [De 2009a]
- 0.05 mM for 2,2'-disulfanediylbis(1,3-benzothiazole); Homo sapiens [De 2009a]
- 0.05 mM for 2-[(5-nitro-1,3-thiazol-2-yl)sulfanyl]-1H-benzimidazole-5-sulfonic acid (larger than 0.050); Homo sapiens [De 2009a]
- 0.05 mM for 5-chloro-2-[(5-nitro-1,3-thiazol-2-yl)sulfanyl]-1,3-benzothiazole (larger than 0.050); Homo sapiens [De 2009a]
- 0.05 mM for 6-[5-[(6-chloro-1,3-benzothiazol-2-yl)sulfanyl]-4-methyl-4H-1,2,4-triazol-3-yl]quinoline (larger than 0.050); Homo sapiens [De 2009a]
- 0.05 mM for 6-chloro-2-[(4-methyl-5-thiophen-2-yl-4H-1,2,4-triazol-3-yl)sulfanyl]-1,3-benzothiazole (larger than 0.050); Homo sapiens [De 2009a]
- 0.05 mM for 6-chloro-2-[(5-nitro-1,3-thiazol-2-yl)sulfanyl]-1,3-benzothiazole (larger than 0.050); Homo sapiens [De 2009a]
- 0.05 mM for 6-chloro-2-[[4-(2,3-dihydro-1,4-benzodioxin-6-yl)-5-methyl-4H-1,2,4-triazol-3-yl]sulfanyl]-1,3-benzothiazole (larger than 0.050); Homo sapiens [De 2009a]
- 0.05 mM for 6-chloro-2-[[5-(2,4-dichlorophenyl)-4-methyl-4H-1,2,4-triazol-3-yl]sulfanyl]-1,3-benzothiazole (larger than 0.050); Homo sapiens [De 2009a]
- 0.05 mM for 6-chloro-2-[[5-(2-methoxyphenyl)-4-phenyl-4H-1,2,4-triazol-3-yl]sulfanyl]-1,3-benzothiazole (larger than 0.050); Homo sapiens [De 2009a]
- 0.05 mM for 6-ethoxy-1,3-benzothiazole-2-sulfonamide (larger than 0.050); Homo sapiens [De 2009a]
- 0.05 mM for 6-ethoxy-2-[(5-nitro-1,3-thiazol-2-yl)sulfanyl]-1,3-benzothiazole (larger than 0.050); Homo sapiens [De 2009a]
- 0.05 mM for 6-methyl-2-[(5-nitro-1,3-thiazol-2-yl)sulfanyl]-1,3-benzoxazole (larger than 0.050); Homo sapiens [De 2009a]
- 0.05 mM for S-1,3-benzothiazol-2-yl (2Z)-(2-amino-1,3-thiazol-4-yl)(methoxyimino)ethanethioate (larger than 0.050); Homo sapiens [De 2009a]
- 0.055 mM for 6-[(5-nitro-1,3-thiazol-2-yl)sulfanyl]-9H-purin-2-amine; Homo sapiens [De 2009a]
- 0.07 mM for 4-[[(6-amino-9H-purin-8-yl)sulfanyl]methyl]benzoic acid; Homo sapiens [De 2009a]
- 0.1 mM for 2-[(2,4-dinitrophenyl)sulfanyl]-1,3-benzoxazole (larger than 0.100); Homo sapiens [De 2009a]
- 0.1 mM for 4-[(1H-benzimidazol-2-ylsulfanyl)methyl]benzoic acid (larger than 0.100); Homo sapiens [De 2009a]
- 0.1 mM for N-ethyl-5-(5-nitrothiazol-2-ylthio)-1,3,4-thiadiazol-2-amine (JNK1 kinase inhibition assay LANTHA); Homo sapiens [De 2010]
- 0.3 mM for MKK4 mutant F48K (pH 7.5, 30°C, JNK1, wild-type MKK4, substrate ATF2); Homo sapiens [Bardwell 2015]
- 0.4 mM for MKK4 mutant F48K (pH 7.5, 30°C, JNK2, wild-type MKK4, substrate c-Jun); Homo sapiens [Bardwell 2015]
- for (2S)-2-([6-[(2-aminobenzyl)amino]-9-(1-methylethyl)-9H-purin-2-yl]amino)butan-1-ol (relative activity, 58% of control); Solanum peruvianum [Hyun 2010]
- for 2,2'-[[6-(benzylamino)-9-(1-methylethyl)-9H-purin-2-yl]imino]diethanol (relative activity, 37% of control); Solanum peruvianum [Hyun 2010]
- for 2-(2-[[6-(benzylamino)-9-(1-methylethyl)-9H-purin-2-yl]amino]ethoxy)ethanol (relative activity, 56% of control); Solanum peruvianum [Hyun 2010]
- for 2-(4-fluorophenyl)-3-(pyridin-4-yl)pyrido[2,3-b]pyrazine (46% at 10 microM); Mus musculus [Koch 2010]
- for 2-(4-fluorophenyl)-3-pyridin-4-ylpyrido[3,4-b]pyrazine (33% at 10 microM, mixture of 3-(4-fluorophenyl)-2-pyridin-4-ylpyrido[3,4-b]pyrazine and 2-(4-fluorophenyl)-3-pyridin-4-ylpyrido[3,4-b]pyrazine); Mus musculus [Koch 2010]
- for 2-(4-fluorophenyl)-6-methoxy-3-(pyridin-4-yl)quinoxaline (33% at 10 microM); Mus musculus [Koch 2010]
- for 2-([6-[(3-methylbut-2-en-1-yl)amino]-9-(1-methylethyl)-9H-purin-2-yl]amino)ethanol (relative activity, 96% of control); Solanum peruvianum [Hyun 2010]
- for 2-([9-methyl-6-[(3-methylbut-2-en-1-yl)amino]-9H-purin-2-yl]amino)ethanol (relative activity, 44% of control); Solanum peruvianum [Hyun 2010]
- for 2-([[2-[[(1S)-1-(hydroxymethyl)propyl]amino]-9-(1-methylethyl)-9H-purin-6-yl]amino]methyl)phenol (relative activity, 23% of control); Solanum peruvianum [Hyun 2010]
- for 2-([[2-[[1-(hydroxymethyl)-2-methylbutyl]amino]-9-(1-methylethyl)-9H-purin-6-yl]amino]methyl)phenol (relative activity, 50% of control); Solanum peruvianum [Hyun 2010]
- for 2-([[9-(1-methylethyl)-2-(4-prop-2-yn-1-ylpiperazin-1-yl)-9H-purin-6-yl]amino]methyl)phenol (relative activity, 67% of control); Solanum peruvianum [Hyun 2010]
- for 2-([[9-(1-methylethyl)-2-piperazin-1-yl-9H-purin-6-yl]amino]methyl)phenol (relative activity, 52% of control); Solanum peruvianum [Hyun 2010]
- for 2-([[9-(1-methylethyl)-2-propyl-9H-purin-6-yl]amino]methyl)phenol (relative activity, 54% of control); Solanum peruvianum [Hyun 2010]
- for 2-[(6-amino-9H-purin-2-yl)amino]ethanol (relative activity, 138% of control); Solanum peruvianum [Hyun 2010]
- for 2-[6-(benzylamino)-2-[(2-hydroxyethyl)amino]-9H-purin-9-yl]ethanol (relative activity, 100% of control); Solanum peruvianum [Hyun 2010]
- for 2-[[6-(benzylamino)-9-(1-methylethyl)-9H-purin-2-yl]amino]ethanol (relative activity, 43% of control); Solanum peruvianum [Hyun 2010]
- for 2-[[6-(benzylamino)-9-(1-methylethyl)-9H-purin-2-yl]sulfanyl]ethanol (relative activity, 24% of control); Solanum peruvianum [Hyun 2010]
- for 2-chloro-N-(cyclohexylmethyl)-9H-purin-6-amine (relative activity, 125% of control); Solanum peruvianum [Hyun 2010]
- for 3-(4-fluorophenyl)-2-pyridin-4-ylpyrido[3,4-b]pyrazine (33% at 10 microM, mixture of 3-(4-fluorophenyl)-2-pyridin-4-ylpyrido[3,4-b]pyrazine and 2-(4-fluorophenyl)-3-pyridin-4-ylpyrido[3,4-b]pyrazine); Mus musculus [Koch 2010]
- for 3-([[2-(heptylamino)-9-(1-methylethyl)-9H-purin-6-yl]amino]methyl)phenol (relative activity, 58% of control); Solanum peruvianum [Hyun 2010]
- for 3-([[2-[[1-(hydroxymethyl)-2-methylbutyl]amino]-9-(1-methylethyl)-9H-purin-6-yl]amino]methyl)phenol (relative activity, 62% of control); Solanum peruvianum [Hyun 2010]
- for 3-([[2-[[1-(hydroxymethyl)propyl]amino]-9-(1-methylethyl)-9H-purin-6-yl]amino]methyl)phenol (relative activity, 44% of control); Solanum peruvianum [Hyun 2010]
- for 3-[([2-[(3-hydroxypropyl)amino]-9-(1-methylethyl)-9H-purin-6-yl]amino)methyl]phenol (relative activity, 38% of control); Solanum peruvianum [Hyun 2010]
- for 3-[[6-(benzylsulfanyl)-9-(1-methylethyl)-9H-purin-2-yl]amino]propan-1-ol (relative activity, 115% of control); Solanum peruvianum [Hyun 2010]
- for 4-([[2-(benzylamino)-9-(1-methylethyl)-9H-purin-6-yl]amino]methyl)phenol (relative activity, 127% of control); Solanum peruvianum [Hyun 2010]
- for 6,7-dichloro-2-(4-fluorophenyl)-3-pyridin-4-ylquinoxaline (39% at 10 microM); Mus musculus [Koch 2010]
- for 6-(benzylsulfanyl)-2-chloro-9-(1-methylethyl)-9H-purine (relative activity, 135% of control); Solanum peruvianum [Hyun 2010]
- for bohemine (relative activity, 44% of control); Solanum peruvianum [Hyun 2010]
- for N-(2-aminobenzyl)-2-chloro-9-(1-methylethyl)-9H-purin-6-amine (relative activity, 50% of control); Solanum peruvianum [Hyun 2010]
- for N-benzyl-4-[3-(4-fluorophenyl)quinoxalin-2-yl]pyridin-2-amine (9% at 10 microM); Mus musculus [Koch 2010]
- for N-benzyl-4-[6,7-dichloro-3-(4-fluorophenyl)quinoxalin-2-yl]pyridin-2-amine (37% at 10 microM); Mus musculus [Koch 2010]
- for N-benzyl-9-(1-methylethyl)-2-(methylsulfanyl)-9H-purin-6-amine (relative activity, 69% of control); Solanum peruvianum [Hyun 2010]
- for N-benzyl-9-(1-methylethyl)-9H-purin-6-amine (relative activity, 41% of control); Solanum peruvianum [Hyun 2010]
- for N-benzyl-9-methyl-2-morpholin-4-yl-9H-purin-6-amine (relative activity, 91% of control); Solanum peruvianum [Hyun 2010]
- for N-methyl-9-(1-methylethyl)-9H-purin-6-amine (relative activity, 56% of control); Solanum peruvianum [Hyun 2010]
- for N6-(2-aminobenzyl)-N2-(4-aminocyclohexyl)-9-(1-methylethyl)-9H-purine-2,6-diamine (relative activity, 46% of control); Solanum peruvianum [Hyun 2010]
- for N6-benzyl-9-(1-methylethyl)-9H-purine-2,6-diamine (relative activity, 48% of control); Solanum peruvianum [Hyun 2010]
- for olomucine (relative activity, 57% of control); Solanum peruvianum [Hyun 2010]
- for roscovitine (relative activity, 20% of control); Solanum peruvianum [Hyun 2010]
- for staurosporine (relative activity, 10% of control); Solanum peruvianum [Hyun 2010]

KM:
- apparent Km for myelin basic protein is 0.13 microg microl-1; Zea mays [Ding 2009]
- constants of dissociation and thermodynamic parameters of p38gamma binding with different PTPN4 constructs, overview; Homo sapiens [Maisonneuve 2016]
- p38alpha: kinetic mechanism, reaction kinetics can be influenced by the sort of substrate; eukaryota [Adams 2001]
- signaling kinetics, overview; Saccharomyces cerevisiae [Schwartz 2004]
- steady-state kinetics, kinetic mechanism for p38 MAP kinase alpha kinase and ATPase activities, overview; Mus musculus [Szafranska 2005b]
- 0.0006 mM for STE7ERK (ERK1); synthetic construct [Fernandes 2007]
- 0.0019 mM for protein ATF2 (pH 7.6, 27°C, purified, recombinant detagged, activated p38 MAPKalpha); Homo sapiens [Szafranska 2005a]
- 0.002 mM for ATF2DELTA109 (pH 7.0, 25°C, biphosphorylated p38alpha); Mus musculus [Zhang 2008]
- 0.0037 mM for MEK1ERK (ERK1); synthetic construct [Fernandes 2007]
- 0.0044 mM for ELKERK (ERK1); synthetic construct [Fernandes 2007]
- 0.0056 mM for MEK2ERK (ERK1); synthetic construct [Fernandes 2007]
- 0.02 mM for ATF2DELTA109 (pH 7.0, 25°C, monophosphorylated p38alpha); Mus musculus [Zhang 2008]
- 0.03 mM for MEK2ERK (p38alpha kinase); synthetic construct [Fernandes 2007]
- 0.048 mM for ATP (pH 7.0, 30°C, mutant G110D of p38 isozyme alpha); Mus musculus [Fitzgerald 2003]
- 0.062 mM for ATP (apparent KM); Zea mays [Ding 2009]
- 0.065 mM for MEK1ERK (p38alpha kinase); synthetic construct [Fernandes 2007]
- 0.085 mM for ATP (pH 7.0, 30°C, mutant G110A of p38 isozyme alpha); Mus musculus [Fitzgerald 2003]
- 0.096 mM for ATP (pH 7.0, 30°C, wild-type p38 isozyme alpha); Mus musculus [Fitzgerald 2003]
- 0.096 mM for SCRAMMMEK2 (ERK1); synthetic construct [Fernandes 2007]
- 0.127 mM for ERKSub (ERK1); synthetic construct [Fernandes 2007]
- 0.173 mM for ERKSTE7 (ERK1); synthetic construct [Fernandes 2007]
- 0.344 mM for ERKMEK1 (ERK1); synthetic construct [Fernandes 2007]
- 0.388 mM for ERKMEK2 (ERK1); synthetic construct [Fernandes 2007]
- 0.656 mM for EGF receptor peptide (pH 7.0, 25°C, biphosphorylated p38alpha); Mus musculus [Zhang 2008]
- 1.2 mM for ERKSub (p38alpha kinase); synthetic construct [Fernandes 2007]
- 2.8 mM for EGF receptor peptide (pH 7.0, 25°C, monophosphorylated p38alpha); Mus musculus [Zhang 2008]

kcat:
- 0.97 s-1 for MEK2ERK (p38alpha kinase); synthetic construct [Fernandes 2007]
- 0.98 s-1 for protein ATF2 (pH 7.6, 27°C, purified, recombinant detagged, activated p38 MAPKalpha); Homo sapiens [Szafranska 2005a]
- 16.67 s-1 for MEK2ERK (p38alpha kinase); synthetic construct [Fernandes 2007]
- 2 s-1 for MEK1ERK; synthetic construct [Fernandes 2007]
- 2.167 s-1 for SCRAMMMEK2; synthetic construct [Fernandes 2007]
- 2.3 s-1 for ELKERK; synthetic construct [Fernandes 2007]
- 2.3 s-1 for MEK2ERK; synthetic construct [Fernandes 2007]
- 2.67 s-1 for ERKSTE7; synthetic construct [Fernandes 2007]
- 2.83 s-1 for ERKMEK1; synthetic construct [Fernandes 2007]
- 2.83 s-1 for STE7ERK; synthetic construct [Fernandes 2007]
- 2.94 s-1 for SCRAMMMEK2; synthetic construct [Fernandes 2007]
- 3 s-1 for ERKMEK2; synthetic construct [Fernandes 2007]
- 3.13 s-1 for ERKSub; synthetic construct [Fernandes 2007]
- 3.8 s-1 for ATF2DELTA109 (pH 7.0, 25°C, monophosphorylated p38alpha); Mus musculus [Zhang 2008]
- 31.6 s-1 for EGF receptor peptide (pH 7.0, 25°C, biphosphorylated p38alpha); Mus musculus [Zhang 2008]
- 4.167 s-1 for ERKSub; synthetic construct [Fernandes 2007]
- 4.7 s-1 for ATF2DELTA109 (pH 7.0, 25°C, biphosphorylated p38alpha); Mus musculus [Zhang 2008]
- 6.99 s-1 for EGF receptor peptide (pH 7.0, 25°C, monophosphorylated p38alpha); Mus musculus [Zhang 2008]
- 9.5 s-1 for ERKSub (p38alpha kinase); synthetic construct [Fernandes 2007]
- 9.5 s-1 for MEK1ERK (p38alpha kinase); synthetic construct [Fernandes 2007]

Specific activity:
- large scale activity assay with recombinant enzyme in a protein chip consisting of a microwell array with protein covalently attached to the wells via a 3-glycidoxypropyltrimethoxysilane crosslinker, overview; Saccharomyces cerevisiae [Zhu 2000]
- 0.000002 µmol/min/mg (homogenate); Zea mays [Ding 2009]
- 0.000017 µmol/min/mg (purification step (NH4)2SO4 30%); Zea mays [Ding 2009]
- 0.00002 µmol/min/mg (purification step centrifugation 100000 X g); Zea mays [Ding 2009]
- 0.000085 µmol/min/mg (purification step Q-Sepharose FF); Zea mays [Ding 2009]
- 0.00024 µmol/min/mg (purification step Phenyl-Sepharose FF); Zea mays [Ding 2009]
- 0.000834 µmol/min/mg (purification step Resource Q); Zea mays [Ding 2009]
- 0.001804 µmol/min/mg (purification step Mono Q 5/50 GL); Zea mays [Ding 2009]
- 0.009005 µmol/min/mg (purification step poly-L-lysine-agarose); Zea mays [Ding 2009]
- 0.02042 µmol/min/mg (purification step HiLoad 16/60 Superdex 75 pg); Zea mays [Ding 2009]

Function:
- MAPKs that are in different families (e.g. ERK, JNK, and p38) can bind selectively to D-sites in their authentic substrates and regulators while discriminating against D-sites in other pathways. The D-sites of the ERK pathway activators MEK1 and MEK2 contain IXL and LXI, respectively, in the first 3 residues of the hydrophobic submotif; Mus musculus [Bardwell 2015]
- MAPKs that are in different families (e.g. ERK, JNK, and p38) can bind selectively to D-sites in their authentic substrates and regulators while discriminating against D-sites in other pathways. The D-sites of the p38 activators MKK3 and MKK6 both contain LXI in the first 3 residues of the hydrophobic submotif; Homo sapiens [Bardwell 2015]
- molecular basis of the interaction of the human protein tyrosine phosphatase non-receptor type 4 (PTPN4) with the mitogen-activated protein kinase p38gamma, the main contribution to the p38gamma-PTPN4 complex formation is the tight interaction between the C-terminus of p38gamma and the PDZ domain of PTPN4, overview. NMR titration study at pH 7.5, 25°C; Homo sapiens [Maisonneuve 2016]
- p38 MAPK might show selective protein-lipid interactions; Mus musculus [Koeberle 2015]
- regulation of MAPKs is achieved via a plethora of regulatory proteins including activating MAPKKs and an abundance of deactivating phosphatases. Although all regulatory proteins use an identical interaction site on MAPKs, the common docking and hydrophobic pocket, they use distinct kinase interaction motif (KIM or D-motif) sequences that are present in linear, peptide-like, or well folded protein domains. Fine-tuning necessary to achieve MAPK specificity and regulation among multiple regulatory proteins; Homo sapiens [Kumar 2013]
- residue Y119 is the gatekeeper in the MPK3 enzyme structure; Arabidopsis thaliana [Leissing 2016]
- residue Y124 is the gatekeeper in the MPK4 enzyme structure; Arabidopsis thaliana [Leissing 2016]
- residue Y144 is the gatekeeper in the MPK6 enzyme structure; Arabidopsis thaliana [Leissing 2016]
- structure-based assignment of Ile, Leu, and Val methyl groups in the active and inactive forms of extracellular signal-regulated kinase 2, overview; Rattus norvegicus [Xiao 2015]
- evolution (C493C.10 is an orthologue of mammalian JNK); Caenorhabditis elegans [Andrusiak 2016]
- evolution (jnk-1 is an orthologue of mammalian JNK); Caenorhabditis elegans [Andrusiak 2016]
- evolution (kgb-1 is an orthologue of mammalian JNK); Caenorhabditis elegans [Andrusiak 2016]
- evolution (kgb-2 is an orthologue of mammalian JNK. The JNK homologue KGB-2 shows 84% identity with KGB-1); Caenorhabditis elegans [Andrusiak 2016]
- evolution (pmk-1 is an orthologue of mammalian p38. The three pmk genes pmk1, pmk-2, and pmk-3, are encoded by a single polycistronic transcript (operon), precluding the generation of double mutants by traditional genetic crosses); Caenorhabditis elegans [Andrusiak 2016]
- evolution (pmk-2 is an orthologue of mammalian p38. The three pmk genes pmk1, pmk-2, and pmk-3, are encoded by a single polycistronic transcript (operon), precluding the generation of double mutants by traditional genetic crosses); Caenorhabditis elegans [Andrusiak 2016]
- evolution (pmk-3 is an orthologue of mammalian p38. The three pmk genes pmk1, pmk-2, and pmk-3, are encoded by a single polycistronic transcript (operon), precluding the generation of double mutants by traditional genetic crosses); Caenorhabditis elegans [Andrusiak 2016]
- evolution (the enzyme contains the conserved catalytic domain of the serine/threonine kinases); Fusarium oxysporum f. sp. cubense [Ding 2015]
- malfunction (ERK inhibition using PD98059 causes reduction of wound healing by up to 15%); Homo sapiens [Choi 2015]
- malfunction (MKKs 1 and 2 induce dual phosphorylation of the TEY motif in the activation loop of the kinase-death version of MPK4KD, but do not stimulate MPK4KD to phosphorylate myelin basic protein); Arabidopsis thaliana [Leissing 2016]
- malfunction (MKKs 4 and 5 induce dual phosphorylation of the TEY motif in the activation loop of the kinase-death version of MPK3KD, but do not stimulate MPK3KD to phosphorylate myelin basic protein); Arabidopsis thaliana [Leissing 2016]
- malfunction (MKKs 4 and 5 induce dual phosphorylation of the TEY motif in the activation loop of the kinase-death version of MPK6KD, but do not stimulate MPK6KD to phosphorylate myelin basic protein); Arabidopsis thaliana [Leissing 2016]
- malfunction (a kgb-1 null mutant, obtained by targeted deletion, shows extra germ cells, increased number of P granules, and temperature-sensitive sterility. RNAi-mediated knockdown of glh-1 in kgb-1 mutants partially rescues the P granule number and temperature-sensitive sterility. Null mutations in vhp-1 cause larval lethality, which can be suppressed by null mutations in mlk-1, mek-1, kgb-1, dlk-1, or pmk-3); Caenorhabditis elegans [Andrusiak 2016]
- malfunction (enzyme inhibition can counteract triptolide-induced apoptosis); Homo sapiens [Qin 2018]
- malfunction (enzyme silencing in transgenic tomato plants results in enhanced tolerance to high temperature); Solanum lycopersicum [Ding 2018]
- malfunction (inhibition of ERK MAPK activity increased E-cadherin expression at both the transcriptional and protein level. Knockdown of EKR1/2 expression by siRNA in A-549 cells produces a similar up-regulation of E-cadherin. Inhibition of p38 and ERK1/2 activities but not JNK and PI3K abrogates DU145 cells survival advantage); Homo sapiens [Ma 2014]
- malfunction (inhibition of JNK completely blocks mycosporine-like amino acids-mediated wound closure); Homo sapiens [Choi 2015]
- malfunction (inhibition of p38 MAPK activity increased E-cadherin expression at both the transcriptional and protein level. Knockdown of p38alpha expression by siRNA in A-549 cells produces a similar upregulation of E-cadherin. Inhibition of p38 and ERK1/2 activities but not JNK and PI3K abrogates DU145 cells survival advantage); Homo sapiens [Ma 2014]
- malfunction (knockout of mitogen-activated protein kinase 20 significantly reduces the expression of a large number of genes controlling sugar and auxin metabolism and signaling in anthers. Suppression or knockout of the enzyme expression leads to abnormal pollen development); Solanum lycopersicum [Chen 2018]
- malfunction (no morphological changes are observed in the DELTACshog1 knockout mutant in comparison with the wild-type, but they are slightly reduced in growth under oxidative stress and are hypersensitive to hyperosmotic stress. The DELTACshog1 mutants form normal appressoria-like structures but are reduced in virulence when inoculated on Bowman leaves. The DELTACshog1 mutant is able to infect barley roots, no significant difference in virulence is observed for DELTACshog1 mutants compared to the wild-type); Bipolaris sorokiniana [Leng 2015]
- malfunction (null mutations in vhp-1 cause larval lethality, which can be suppressed by null mutations in mlk-1, mek-1, kgb-1, dlk-1, or pmk-3. DLK-1/PMK-3 are identified to affect cilia length, via regulation of RAB-5 endosomes); Caenorhabditis elegans [Andrusiak 2016]
- malfunction (pre-treatment of human synovial sarcoma cells with inhibitors of ERK1/2, p38 MAPK, and JNK attenuates the IL-17A-induced phosphorylation of activator protein-1 (AP-1) subunits and the expression of MMP-3 mRNA); Homo sapiens [Sakurai 2016]
- malfunction (removing the 3'-UTR of pmk-2 causes its expression in the intestine, which is sufficient to rescue the Esp phenotype of pmk-1 mutants. The Esp mutant phenotype worms show enhanced susceptibility to Pseudomonas aeruginosa that causes an intestinal infection and eventual death of the worm); Caenorhabditis elegans [Andrusiak 2016]
- malfunction (root elongation in seedlings of the loss-of-function mutants mpk6-2 and mpk6-3 is less sensitive to NaCl or Na-glutamate, but not to KCl or mannitol, as compared with that of wild-type seedlings. The tolerance of mpk6 to Na+ toxicity is Ca2+-dependent. At the plasma membrane, increased concentrations of NaCl increase the inward Na+-conducted currents while decreasing the outward Na+-conducted currents in wild-type root cells, attended by a positive shift in membrane potential. In mpk6 mutant root cells, NaCl significantly increases outward but not inward Na+-conducted currents, accompanied by a negative shift in membrane potential. Mutant mpk6 decreases NaCl-induced the Na+ accumulation by modifying PM Na+ flux in root cells. Mutant mpk6 accumulates less Na+ in response to NaCl because of the increased cytosolic Ca2+ level in root cells; thus, its root elongation is less inhibited than that of WT by NaCl); Arabidopsis thaliana [Han 2014]
- malfunction (the DELTACsfus3 knockout mutant is defective in conidiation and formation of appressoria-like structures, showing hypersensitivity to oxidative stress and loss of pathogenicity on non-wounded leaves of Hordeum vulgare cv. Bowman. When inoculated on wounded leaves of Bowman, the DELTACsfus3 knockout mutant is reduced in virulence compared to the wild-type. The DELTACsfus3 mutant fails to cause any symptoms on barley roots); Bipolaris sorokiniana [Leng 2015]
- malfunction (the DELTACsslt2 knockout mutant produces more vegetative hyphae, has lighter pigmentation, are more sensitive to cell wall degrading enzymes, and are reduced in virulence on Bowman leaves compared to the wild-type, although they formed normal appressoria like the wild-type. The DELTACsslt2 mutant is able to infect barley roots. DELTACsslt2 mutants show significantly reduced virulence on barley roots in comparison with the wild-type); Bipolaris sorokiniana [Leng 2015]
- malfunction (the enzyme knockout mutant shows colonies that are smaller and more compact thant the wild-type colonies. Additionally, while the wild-type produces abundant aerial hyphae on PDA plates, the mutant produces fewer and shorter aerial hyphae. Although mutation of the MAP kinase gene shows substantial effect on the fungal hyphal structure and colony morphology, the conidia produced by the mutant are similar to the wild-type with normal size and morphology. The mutant has reduced production of chitin and reduced expression levels of chitin biosynthetic genes. The mutant DELTAFoSlt2 shows lower chitin contents than wild-type and complemented strain DELTAFoSlt2-c. The mutant strain also shows reduced levels of different chitin syntases, overview. The mutant is sensitive to H2O2. The siderophore biosynthetic gene sidA is 2fold upregulated in mutant DELTAFoSlt2. The expression levels of beauvericin biosynthetic genes, beas, kivr and abc3, are significantly reduced in mutants DELTAFoSlt2 by 12fold, 4fold, and 5fold, respectively as compared to the wild-type, while the expression of fusaric acid biosynthetic genes FUB1 to FUB5 is significantly reduced in the mutant by 100fold, 11fold, 10fold, 25fold, and 50fold, respectively. Hyphal growth rates of the mutant DELTAFoSlt2 is reduced on solid media but not affected in liquid media); Fusarium oxysporum f. sp. cubense [Ding 2015]
- malfunction (the mpk6-2 mutant is sensitive to 3-nitro-L-tyrosine (NO2-Tyr) treatment with respect to mitotic abnormalities, and root cells overexpressing the MAP kinase-inactivating phosphatase AP2C3 show defects in chromosome segregation and spindle orientation); Arabidopsis thaliana [Kohoutova 2015]
- metabolism (MAPK cascade proteins bind to each other selectively via docking interactions); Mus musculus, Homo sapiens [Bardwell 2015]
- metabolism (MAPK cascade proteins bind to each other selectively via docking interactions. The high selectivity of JNK family MAPKs for cognate binding partners is controlled by two key hydrophobic residues in the docking site); Homo sapiens [Bardwell 2015]
- metabolism (distinct p38 and JNK MAPK cascades regulate a diverse class of normal biological processes during development and nervous system function); Caenorhabditis elegans [Andrusiak 2016]
- metabolism (endoplasmic reticulum homeostasis is regulated by a network of signaling pathways which include stearoyl-CoA desaturase (SCD)-1, p38 mitogen-activated protein kinase (MAPK) and the unfolded protein response (UPR). All these pathways are located at the interface of cell cycle control and cell stress. Inhibition or silencing of SCD-1, via inhibitor CAY10566 or siRNA, specifically induces phosphorylation and activation of p38 MAPK. SCD-1 counteracts palmitate-induced endoplasmic reticulum stress by reducing p38 MAPK activation. Role of SCD-1 and p38 MAPK for neutral lipid biosynthesis, cell proliferation, and viability and insulin-dependent glucose uptake, overview); Mus musculus [Koeberle 2015]
- metabolism (hepatocyte coculture induces the re-expression of E-cadherin via abrogation of autocrine EGFR signaling pathway in prostate cancer (PCa) cells and this confers a survival advantage. Hepatocytes educate PCa cells to undergo mesenchymal to epithelial reverting transition (MErT) by modulating the activity of p38 and ERK1/2. Hepatocytes inhibit p38 and ERK1/2 activity in prostate cancer cells, which allows E-cadherin re-expression. Introduction of constitutively active MEK6 and MEK1 to DU-145 cells cocultured with hepatocytes abrogates E-cadherin re-expression. At least a partial phenotypic reversion can be achieved by suppression of p38 and ERK1/2 activation in DU-145 cells even in the absence of hepatocytes); Homo sapiens [Ma 2014]
- metabolism (mycosporine-like amino acids promote wound healing through focal adhesion kinase (FAK, EC 2.7.10.2) and mitogen-activated protein kinases (MAP kinases) signaling pathway in keratinocytes); Homo sapiens [Choi 2015]
- metabolism (mycosporine-like amino acids promote wound healing through focal adhesion kinase (FAK, EC 2.7.10.2, HaCaT cells) and mitogen-activated protein kinases (MAP kinases) signaling pathway in keratinocytes); Homo sapiens [Choi 2015]
- metabolism (pathogen-associated molecular patterns (PAMPs) are recognized by plant pattern recognition receptors to activate PAMP-triggered immunity. PAMP perception enhances phosphorylation of BES1. BES1 is a unique direct substrate of MPK6 in PAMP-triggered immunity signaling. MAPK-mediated BES1 phosphorylation is another BES1 modulation mechanism in plant cell signaling, in addition to GSK3-like kinase-mediated BES1 phosphorylation and F box protein-mediated BES1 degradation. BES1 phosphorylation induced by flg22 occurs downstream of MAPK activation. MKK5K99M acts as a dominant negative mutant that partially blocks MAPK activation and downstream PTI signaling); Arabidopsis thaliana [Kang 2015]

References:
[Adams 2001] Adams, J.A. Kinetic and catalytic mechanisms of protein kinases (2001), Chem. Rev., 101, 2271-2290.
[Zhu 2000] Zhu, H.; Klemic, J.F.; Chang, S.; Bertone, P.; Casamayor, A.; Klemic, K.G.; Smith, D.; Gerstein, M.; Reed, M.A.; Snyder, M. Analysis of yeast protein kinases using protein chips (2000), Nat. Genet., 26, 283-289.
[Szafranska 2005a] Szafranska, A.E.; Luo, X.; Dalby, K.N. Following in vitro activation of mitogen-activated protein kinases by mass spectrometry and tryptic peptide analysis: purifying fully activated p38 mitogen-activated protein kinase alpha (2005), Anal. Biochem., 336, 1-10.
[Schwartz 2004] Schwartz, M.A.; Madhani, H.D. Principles of MAP kinase signaling specificity in Saccharomyces cerevisiae (2004), Annu. Rev. Genet., 38, 725-748.
[Szafranska 2005b] Szafranska, A.E.; Dalby, K.N. Kinetic mechanism for p38 MAP kinase alpha. A partial rapid-equilibrium random-order ternary-complex mechanism for the phosphorylation of a protein substrate (2005), FEBS J., 272, 4631-4645.
[Fitzgerald 2003] Fitzgerald, C.E.; Patel, S.B.; Becker, J.W.; Cameron, P.M.; Zaller, D.; Pikounis, V.B.; O'Keefe, S.J.; Scapin, G. Structural basis for p38alpha MAP kinase quinazolinone and pyridol-pyrimidine inhibitor specificity (2003), Nat. Struct. Biol., 10, 764-769.
[Fernandes 2007] Fernandes, N.; Bailey, D.E.; Vanvranken, D.L.; Allbritton, N.L. Use of docking peptides to design modular substrates with high efficiency for mitogen-activated protein kinase extracellular signal-regulated kinase (2007), ACS Chem. Biol., 2, 665-673.
[Zhang 2008] Zhang, Y.Y.; Mei, Z.Q.; Wu, J.W.; Wang, Z.X. Enzymatic activity and substrate specificity of mitogen-activated protein kinase p38alpha in different phosphorylation states (2008), J. Biol. Chem., 283, 26591-26601.
[Shin 2009] Shin, Y.; Chen, W.; Habel, J.; Duckett, D.; Ling, Y.Y.; Koenig, M.; He, Y.; Vojkovsky, T.; LoGrasso, P.; Kamenecka, T.M. Synthesis and SAR of piperazine amides as novel c-jun N-terminal kinase (JNK) inhibitors (2009), Bioorg. Med. Chem. Lett., 19, 3344-3347.
[De 2009a] De, S.K.; Chen, L.H.; Stebbins, J.L.; Machleidt, T.; Riel-Mehan, M.; Dahl, R.; Chen, V.; Yuan, H.; Barile, E.; Emdadi, A.; Murphy, R.; Pellecchia, M. Discovery of 2-(5-nitrothiazol-2-ylthio)benzo[d]thiazoles as novel c-Jun N-terminal kinase inhibitors (2009), Bioorg. Med. Chem., 17, 2712-2717.
[De 2010] De, S.K.; Chen, V.; Stebbins, J.L.; Chen, L.H.; Cellitti, J.F.; Machleidt, T.; Barile, E.; Riel-Mehan, M.; Dahl, R.; Yang, L.; Emdadi, A.; Murphy, R.; Pellecchia, M. Synthesis and optimization of thiadiazole derivatives as a novel class of substrate competitive c-Jun N-terminal kinase inhibitors (2010), Bioorg. Med. Chem., 18, 590-596.
[Hyun 2010] Hyun, T.K.; Havlicek, L.; Strnad, M.; Roitsch, T. Trisubstituted purines are useful tools for developing potent plant mitogen-activated protein kinase inhibitors (2010), Biosci. Biotechnol. Biochem., 74, 553-557.
[Kamenecka 2009] Kamenecka, T.; Habel, J.; Duckett, D.; Chen, W.; Ling, Y.Y.; Frackowiak, B.; Jiang, R.; Shin, Y.; Song, X.; LoGrasso, P. Structure-activity relationships and X-ray structures describing the selectivity of aminopyrazole inhibitors for c-Jun N-terminal kinase 3 (JNK3) over p38 (2009), J. Biol. Chem., 284, 12853-12861.
[Koch 2010] Koch, P.; Jahns, H.; Schattel, V.; Goettert, M.; Laufer, S. Pyridinylquinoxalines and pyridinylpyridopyrazines as lead compounds for novel p38 alpha mitogen-activated protein kinase inhibitors (2010), J. Med. Chem., 53, 1128-1137.
[Ding 2009] Ding, H.; Zhang, A.; Wang, J.; Lu, R.; Zhang, H.; Zhang, J.; Jiang, M. Identity of an ABA-activated 46 kDa mitogen-activated protein kinase from Zea mays leaves: partial purification, identification and characterization (2009), Planta, 230, 239-251.
[Xiao 2015] Xiao, Y.; Warner, L.R.; Latham, M.P.; Ahn, N.G.; Pardi, A. Structure-based assignment of Ile, Leu, and Val methyl groups in the active and inactive forms of the mitogen-activated protein kinase extracellular signal-regulated kinase 2 (2015), Biochemistry, 54, 4307-4319.
[Leissing 2016] Leissing, F.; Nomoto, M.; Bocola, M.; Schwaneberg, U.; Tada, Y.; Conrath, U.; Beckers, G.J. Substrate thiophosphorylation by Arabidopsis mitogen-activated protein kinases (2016), BMC Plant Biol., 16, 48.
[Sakurai 2016] Sakurai, T.; Yoshiga, D.; Ariyoshi, W.; Okinaga, T.; Kiyomiya, H.; Furuta, J.; Yoshioka, I.; Tominaga, K.; Nishihara, T. Essential role of mitogen-activated protein kinases in IL-17A-induced MMP-3 expression in human synovial sarcoma cells (2016), BMC Res. Notes, 9, 68.
[Koeberle 2015] Koeberle, A.; Pergola, C.; Shindou, H.; Koeberle, S.C.; Shimizu, T.; Laufer, S.A.; Werz, O. Role of p38 mitogen-activated protein kinase in linking stearoyl-CoA desaturase-1 activity with endoplasmic reticulum homeostasis (2015), FASEB J., 29, 2439-2449.
[Kumar 2013] Kumar, G.; Zettl, H.; Page, R.; Peti, W. Structural basis for the regulation of the mitogen-activated protein (MAP) kinase p38alpha by the dual specificity phosphatase 16 MAP kinase binding domain in solution (2013), J. Biol. Chem., 288, 28347-28356.
[Ma 2014] Ma, B.; Wells, A. The mitogen-activated protein (MAP) kinases p38 and extracellular signal-regulated kinase (ERK) are involved in hepatocyte-mediated phenotypic switching in prostate cancer cells (2014), J. Biol. Chem., 289, 11153-11161.
[Bardwell 2015] Bardwell, A.J.; Bardwell, L. Two hydrophobic residues can determine the specificity of mitogen-activated protein kinase docking interactions (2015), J. Biol. Chem., 290, 26661-26674.
[Maisonneuve 2016] Maisonneuve, P.; Caillet-Saguy, C.; Vaney, M.; Bibi-Zainab, E.; Sawyer, K.; Raynal, B.; Haouz, A.; Delepierre, M.; Lafon, M.; Cordier, F.; Wolff, N. Molecular basis of the interaction of the human protein tyrosine phosphatase non-receptor type 4 (PTPN4) with the mitogen-activated protein kinase p38gamma (2016), J. Biol. Chem., 291, 16699-16708.
[Andrusiak 2016] Andrusiak, M.G.; Jin, Y. Context specificity of stress-activated mitogen-activated protein (MAP) kinase signaling: the story as told by Caenorhabditis elegans (2016), J. Biol. Chem., 291, 7796-7804.
[Han 2014] Han, S.; Wang, C.; Wang, W.; Jiang, J. Mitogen-activated protein kinase 6 controls root growth in Arabidopsis by modulating Ca2+-based Na+ flux in root cell under salt stress (2014), J. Plant Physiol., 171, 26-34.
[Choi 2015] Choi, Y.H.; Yang, D.J.; Kulkarni, A.; Moh, S.H.; Kim, K.W. Mycosporine-like amino acids promote wound healing through focal adhesion kinase (FAK) and mitogen-activated protein kinases (MAP kinases) signaling pathway in keratinocytes (2015), Mar. Drugs, 13, 7055-7066.
[Kohoutova 2015] Kohoutova, L.; Kourova, H.; Nagy, S.K.; Volc, J.; Halada, P.; Meszaros, T.; Meskiene, I.; Boegre, L.; Binarova, P. The Arabidopsis mitogen-activated protein kinase 6 is associated with gamma-tubulin on microtubules, phosphorylates EB1c and maintains spindle orientation under nitrosative stress (2015), New Phytol., 207, 1061-1074.
[Kang 2015] Kang, S.; Yang, F.; Li, L.; Chen, H.; Chen, S.; Zhang, J. The Arabidopsis transcription factor brassinosteroid insensitive1-ethyl methanesulfonate-suppressor1 is a direct substrate of mitogen-activated protein kinase6 and regulates immunity (2015), Plant Physiol., 167, 1076-1086.
[Ding 2015] Ding, Z.; Li, M.; Sun, F.; Xi, P.; Sun, L.; Zhang, L.; Jiang, Z. Mitogen-activated protein kinases are associated with the regulation of physiological traits and virulence in Fusarium oxysporum f. sp. cubense (2015), PLoS ONE, 10, e0122634.
[Leng 2015] Leng, Y.; Zhong, S. The role of Mitogen-Activated Protein (MAP) kinase signaling components in the fungal development, stress response and virulence of the fungal cereal pathogen Bipolaris sorokiniana (2015), PLoS ONE, 10, e0128291.
[Qin 2018] Qin, W.; Li, S.; Miao, Y.; Shi, Q.; Wang, Y.; Li, J.; Chen, Z.; Wang, J.; Ling, C. Triptolide induces mitochondrial apoptosis through modulating dual specificity phosphatase 1/mitogen-activated protein kinases cascade in osteosarcoma cells (2018), Neoplasma, 65, 21-33 .
[Chen 2018] Chen, L.; Yang, D.; Zhang, Y.; Wu, L.; Zhang, Y.; Ye, L.; Pan, C.; He, Y.; Huang, L.; Ruan, Y.L.; Lu, G. Evidence for a specific and critical role of mitogen-activated protein kinase 20 in uni-to-binucleate transition of microgametogenesis in tomato (2018), New Phytol., 219, 176-194 .
[Ding 2018] Ding, H.; He, J.; Wu, Y.; Wu, X.; Ge, C.; Wang, Y.; Zhong, S.; Peiter, E.; Liang, J.; Xu, W. The tomato mitogen-activated protein kinase SlMPK1 is as a negative regulator of the high-temperature stress response (2018), Plant Physiol., 177, 633-651 .